Reaction: H2O + 1-Monocaprylin <-> Glycerol + Octanoate (SABIO-RK)
MetaNetX Reaction: MNXR128179
Rhea Reaction: 44328

Homo sapiens: triacylglycerol lipase (EC 3.1.1.3).
  H2O + 1-Monocaprylin => Glycerol + Octanoate; pH 7.5, 25 °C; Km(1-Monocaprylin) 0.007 M, concentration(Taurocholate) 0.002 M